GREB1 (growth regulation by estrogen in breast cancer 1)
Signalling relations curated in SPIKE. Organism: Homo sapiens.

- Upstream: ESR1 regulates (effect not stated) GREB1 by transcription regulation [Ghosh 2000, PMID 11103799]